Glycan: (Abe)1 (Gal)2 (LRha)2 (Man)2
KEGG glycan G05791

## Properties
Mass: 1089
Composition: (Abe)1 (Gal)2 (LRha)2 (Man)2

## Cross-references
CCSD
GlyTouCan: G10997XR
JCGGDB: JCGG-STR011925
